Compound: 1,3-alpha-D-Glucan
KEGG compound C02616
Also called: [alpha-D-Glucosyl-(1,3)]n; [alpha-D-Glucosyl-(1,3)]n+1; [(1->3)-alpha-D-Glucosyl]n

## Properties
  Formula: (C6H10O5)n

## Reactions
  UDP-glucose + 1,3-alpha-D-Glucan <=> UDP + 1,3-alpha-D-Glucan (R03996, EC 2.4.1.183)
  1,3-alpha-D-Glucan(n) + (n-2) Orthophosphate <=> Nigerose + (n-2) beta-D-Glucose 1-phosphate (R11140, EC 2.4.1.334)
  Sucrose + 1,3-alpha-D-Glucan(n) <=> D-Fructose + 1,3-alpha-D-Glucan(n+1) (R12527, EC 2.4.1.372)

## Comment
  Generic compound in reaction hierarchy
  Same as: G10492

## Cross-references
  PubChem: 5601
